Aminoglutethimide
organism not stated, Comparative Toxicogenomics Database, MeSH D000616

Aminoglutethimide results in decreased hydroxylation of protein:
- CYP11A1 (PMID 22341706)

Aminoglutethimide results in decreased activity of protein:
- CYP19A1 (PMID 14711788)
